Reaction: NADH (MNXM10) + 5-oxopentanoate (MNXM1410) + 2 H(+) (MNXM1) = glutaraldehyde (MNXM11699) + NAD(+) (MNXM8) + H2O (WATER)
Mass and charge balanced.
Compounds:
- NADH (MNXM10; chebi:57945), C21H27N7O14P2, charge -2, SMILES NC(=O)C1=CN([C@@H]2O[C@H](COP(=O)([O-])OP(=O)([O-])OC[C@H]3O[C@@H](N4C=NC5=C4N=CN=C5N)[C@H](O)[C@@H]3O)[C@@H](O)[C@H]2O)C=CC1
- 5-oxopentanoate (MNXM1410; chebi:16120), C5H7O3, charge -1, SMILES O=CCCCC(=O)[O-]
- H(+) (MNXM1; mnx:PROTON), H, charge 1, SMILES [H+]
- glutaraldehyde (MNXM11699; chebi:64276), C5H8O2, charge 0, SMILES O=CCCCC=O
- NAD(+) (MNXM8; chebi:57540), C21H26N7O14P2, charge -1, SMILES NC(=O)C1=CC=C[N+]([C@@H]2O[C@H](COP(=O)([O-])OP(=O)([O-])OC[C@H]3O[C@@H](N4C=NC5=C4N=CN=C5N)[C@H](O)[C@@H]3O)[C@@H](O)[C@H]2O)=C1
- H2O (WATER; mnx:WATER), H2O, charge 0, SMILES [H]O[H]

The same reaction in each source database:
- SABIO-RK: NAD+ + H2O + Glutaral = NADH + H+ + 5-Oxopentanoate

Names: 2,5-dioxovalerate dehydrogenase; aldehyde dehydrogenase (NAD(+)); long-chain-aldehyde dehydrogenase; aldehyde dehydrogenase [NAD(P)(+)]
EC numbers: 1.2.1.26 (2,5-dioxovalerate dehydrogenase); 1.2.1.3 (aldehyde dehydrogenase (NAD(+))); 1.2.1.48 (long-chain-aldehyde dehydrogenase); 1.2.1.5 (aldehyde dehydrogenase [NAD(P)(+)])
Source identifiers: SABIO-RK 6792
MetaNetX MNXR132952
